# PRNP
Organism: Homo sapiens

Complexes listed under this subunit:
1. PRNP-ApolopoproteinE3 complex: PRNP, Q13791 [CORUM; PMID 16764853]
2. PRNP homo-oligomer complex: PRNP x2 [CORUM, PDB; PMID 16148934; PDB:3hj5, PDB:4e1h, PDB:3md5, PDB:6lni, PDB:3heq, PDB:6uur, PDB:3nhc, PDB:7dwv]